Organism: Homo sapiens
Source: OmniPath curated transcription factor targets

Targets, with the resources that list them (1):
- GCG (glucagon): CollecTRI, DoRothEA, ExTRI, NTNU.Curated, TRRUST; PMID 10506141, 11834725, 17901057, 21824252

Transcription factor: POU3F4 (POU class 3 homeobox 4)
